Organism: Saccharopolyspora erythraea (strain ATCC 11635 / DSM 40517 / JCM 4748 / NBRC 13426 / NCIMB 8594 / NRRL 2338)

Sub-pathway: malonyl-CoA from acetyl-CoA
Step 1 of 1: Acetyl-coenzyme A carboxylase carboxyl transferase subunits beta/alpha, gene accD (SACE_0026), UniProt A4F5Q5, EC 2.1.3.15
  N(6)-carboxybiotinyl-L-lysyl-[protein] + acetyl-CoA = N(6)-biotinyl-L-lysyl-[protein] + malonyl-CoA [RHEA:54728]
  Cofactors: Zn(2+)
  Location: Cytoplasm
  Function: Component of the acetyl coenzyme A carboxylase (ACC) complex. Biotin carboxylase (BC) catalyzes the carboxylation of biotin on its carrier protein (BCCP) and then the CO(2) group is transferred by the transcarboxylase to acetyl-CoA to form malonyl-CoA (By similarity).

Pathway: malonyl-CoA biosynthesis (lipid metabolism) in Saccharopolyspora erythraea (strain ATCC 11635 / DSM 40517 / JCM 4748 / NBRC 13426 / NCIMB 8594 / NRRL 2338).
